iCstr1115FB23 (BioModels MODEL2304270002): Isoquinoline alkaloid biosynthesis
Organism: Corynebacterium striatum
1 reaction and 2 genes.

- 2-Oxoglutarate + L-Tyrosine <-> 3-(4-Hydroxyphenyl)pyruvate + L-Glutamate in the default. Tyrosine transaminase (EC 2.6.1.1, 2.6.1.5, 2.6.1.57, 2.6.1.9), encoded by I6I72_RS08750 or pdxR.

Genes: I6I72_RS08750, pdxR